Possible Homo sapiens genes, matched automatically to the figure's text: MYC, MAP4K1, PTEN, MIR17HG, MEIS1, FLT3, HOXA9, SP1, TSC1, C2, TSC2, MTOR, TET1

Caption: (A) Homoharringtonine (HHT) directly binds the nuclear factor-kappa B (NF-KB) repression factor (NKRF) through the second double-strand RNA-binding motif (DSRM2), a nuclear localization signal for NKRF. This attenuates the transactivation activity of p65 on the MYC gene by strengthening the p65–NKRF connection and interfering with the development of the p65–p50 complex. (B) Mitogen-activated protein kinase kinase kinase kinase 1 (MAP4K1) is mainly mediated through the JNK-JUN and DNA damage/repair pathways, which regulate acute myeloid leukemia (AML) cell cycle progression through P21/P27 proteins and ultimately affect AML progression and HHT resistance. (C) MIR17HG mRNA expression level was decreased in AML and could regulate the miR-21/PTEN axis to promote HHT-induced apoptosis of AML cells and increase drug susceptibility of HHT. (D) HHT can affect AML cell proliferation (MYC and targets) and differentiation (HOXA9 and MEIS1) via binding to the transcription factor specificity protein 1 (SP1). The dioxygenase ten-eleven translocation 1 (TET1) and the receptor tyrosine kinase FLT3 are the main participants in this pathway
Paper: Homoharringtonine in the treatment of acute myeloid leukemia: A review. Siyu Shen, et al. Medicine (Baltimore). 2024 Nov 01;103(44). PMC11537654, F1
Pathway figure: Homoharringtonine (HHT) directly binds the nuclear factor-kappa B (NF-KB) repression factor (NKRF) through the second double-strand RNA-binding motif (DSRM2), a nuclear localization signal for NKRF
